Organism: Homo sapiens
Source: OmniPath curated transcription factor targets

Targets, with the resources that list them (1):
- GH1 (growth hormone 1): CollecTRI, ExTRI, GEREDB, SIGNOR; PMID 10687855, 8370519, 8754847

Transcription factor: ZNF292 (zinc finger protein 292)
